Anthraniloyl-CoA
KEGG compound C02247
Also called: 2-Aminobenzoyl-CoA

Properties
- Formula: C28H41N8O17P3S
- Exact mass: 886.1523
- Mol weight: 886.66

Reactions
- ATP + Anthranilate + CoA <=> AMP + Diphosphate + Anthraniloyl-CoA (R00982, EC 6.2.1.32)
- Anthraniloyl-CoA + Oxygen + 2 NADH + 2 H+ <=> 2-Amino-5-oxocyclohex-1-enecarbonyl-CoA + H2O + 2 NAD+ (R03998, EC 1.14.13.40)
- Anthraniloyl-CoA + Oxygen + 2 NADPH + 2 H+ <=> 2-Amino-5-oxocyclohex-1-enecarbonyl-CoA + H2O + 2 NADP+ (R03999, EC 1.14.13.40)
- Anthraniloyl-CoA + 2 H+ <=> Benzoyl-CoA + Ammonia (R05585, EC 1.4.-.-)
- 3-Oxodecanoate + Anthraniloyl-CoA <=> CoA + 2-Heptyl-4(1H)-quinolone + CO2 + H2O (R10589, EC 2.3.1.230)
- Anthraniloyl-CoA + Methanol <=> CoA + O-Methyl anthranilate (R10681, EC 2.3.1.232)
- Anthraniloyl-CoA + L-Cysteinyl-protein <=> S-Anthraniloyl-L-cysteinyl-protein + CoA (R11586, EC 2.3.1.262)
- Anthraniloyl-CoA + Malonyl-CoA <=> (2-Aminobenzoyl)acetyl-CoA + CoA + CO2 (R11588, EC 2.3.1.262)
- Anthraniloyl-CoA + 2 Malonyl-CoA <=> 2-Methylquinolin-4-ol + 3 CO2 + 3 CoA (R12049, EC 2.3.1.-)

Pathways
- Phenazine biosynthesis (map00405)
- Aminobenzoate degradation (map00627)
- Biosynthesis of various antibiotics (map00998)
- Metabolic pathways (map01100)
- Biosynthesis of secondary metabolites (map01110)
- Microbial metabolism in diverse environments (map01120)

Modules
- Aurachin biosynthesis, anthranilate => aurachin A (M00848)

Classification
- Lipids > FA  Fatty acyls > FA07 Fatty esters > FA0705 Fatty acyl CoAs

Cross-references
- PubChem: 5310
- LIPIDMAPS: LMFA07050287
- PDB-CCD: COW[PDBj]
- NIKKAJI: J653.552F
